HMGB1P41 (Homo sapiens): relations recorded in Comparative Toxicogenomics Database

HMGB1P41 is affected by sodium arsenite [PMID 34032870].